# DGCR6L
Organism: Homo sapiens
Identifier: Q9BY27
Protein name: Protein DGCR6L

Regulation collected from pathway and interaction resources:
- Binding partners, no direction known: DTNBP1 [HPRD, SPIKE; PMID 16189514]; INIP [HuRI, IntAct; PMID 32296183]; KCNRG [HPRD, SPIKE; PMID 16189514]; KRT15 [HPRD, SPIKE; PMID 16189514]; KRT19 [HPRD, SPIKE; PMID 16189514]; MBIP [HPRD, SPIKE; PMID 16189514]; MID2 [HuRI, IntAct; PMID 25416956, 32296183]; NECAB2 [HPRD, HuRI, SPIKE; PMID 16189514, 16713569]; ZNF446 [HPRD, SPIKE; PMID 16189514, 17145710]

Intercellular roles and location: intracellular